Category: Brain Ischemia
Organism: Homo sapiens
Source: DisGeNet, disease

Members (60):
ACE, ADD3, ALB, ASIC1, BBC3, BDNF, CASP3, CASP9, CAT, CCL11, CCL2, CCL3, CCL4, CCR4, CEBPB, CHRM1, CXCL10, CYCS, DIABLO, DYNLL1, EGR1, F2, F5, GPX1, HIF1A, ICAM1, IL10RB, IL12RB1, IL17A, IL17RA, IL18, IL1A, IL1B, IL1RN, IL6, JUN, MAP2K1, MAPK1, MAPK3, MMP9, MPO, MTHFR, NFKB1, NFKBIA, NOS2, PARP1, PLAT, PLAU, PTGS2, RB1
RELA, SELE, SOD1, SOD2, STAT3, TNF, TNFRSF1A, TNFRSF1B, TP53, UCP2